Maml2 (MGI:MGI:2389460)
Organism: Mus musculus
Type: Gene Ontology causal activity model

Annotated activities:
- Maml2 acts causally upstream of or within positive regulation of transcription by RNA polymerase II [PMID 12370315]
- Maml2 has transcription coactivator activity [PMID 12370315]
Other statements:
- Maml2 (located in nucleus) [PMID 12370315]